SIX2 (Homo sapiens): relations recorded in Comparative Toxicogenomics Database

SIX2 is affected by 17beta-estradiol [PMID 31614463]; 5-azacytidine [PMID 36336710]; Arsenic Trioxide [PMID 26705709]; Copper [PMID 20971185]; N-methyl-4-phenylpyridinium [PMID 24810058]; all-trans-retinoic acid [PMID 21934132]; benzo[a]pyrene [PMID 22316170, 27901495, 32234424]; bis(2-ethylhexyl) phthalate [PMID 31163220]; cisplatin [PMID 36336710]; formaldehyde [PMID 20655997]; lead(0) [PMID 28903495]; pentanal [PMID 26079696]; propanal [PMID 26079696]; silicon dioxide [PMID 25895662]; testosterone [PMID 33359661]; vanadyl sulfate [PMID 16330358].